Polypeptide chain elongation in Escherichia coli O1:K1 / APEC

Class: Protein biosynthesis

Member: Elongation factor P, gene efp (Ecok1_42010), UniProt A1AJ55
  Location: Cytoplasm
  Function: Involved in peptide bond synthesis. Alleviates ribosome stalling that occurs when 3 or more consecutive Pro residues or the sequence PPG is present in a protein, possibly by augmenting the peptidyl transferase activity of the ribosome. Modification of Lys-34 is required for alleviation.
  Evidence for the pathway: by sequence model
Member: Elongation factor protein EfpL, gene efpL (Ecok1_20750), UniProt A1AD29
  Location: Cytoplasm
  Function: Involved in peptide bond synthesis. Alleviates ribosome stalling at di-proline-containing sequences; in rare cases stalled nascent peptides lacking di-Pro can also be rescued.
  Evidence for the pathway: by sequence model
